Target: GABRA3
Organism: Homo sapiens
Identifier: P34903
Protein name: Gamma-aminobutyric acid receptor subunit alpha-3

Regulation collected from pathway and interaction resources:
1. PCDH19 (Protocadherin-19) activates GABRA3 [SIGNOR; PMID 29360992]
2. Signalling regulators without a cited paper, each activates GABRA3: UBA1, UBE2A, UBE3A [Wang]
3. Binding partners, no direction known: PIK3R1 [DOMINO, SPIKE; PMID 17474147]

Intercellular roles and location: cell surface, extracellular, intracellular, ion channel, plasma membrane, receptor, transmembrane, transporter